# TGF-beta receptor type-1 (gene TGFBR1, UniProt P36897, HMDBP01288, locus 9q22); also called ALK-5, Activin receptor-like kinase 5, SKR4, Serine/threonine-protein kinase receptor R4, TGF-beta receptor type I, TGF-beta type I receptor, TGFR-1, TbetaR-I, Transforming growth factor-beta receptor type I

Organism: Homo sapiens
EC: 2.7.11.30
Location: Membrane; Single-pass type I membrane protein
General function: Involved in transmembrane receptor protein serine/threonine kinase activity
Specific function: On ligand binding, forms a receptor complex consisting of two type II and two type I transmembrane serine/threonine kinases. Type II receptors phosphorylate and activate type I receptors which autophosphorylate, then bind and activate SMAD transcriptional regulators. Receptor for TGF-beta
Domains: Pkinase (PF00069), Activin_recp (PF01064), TGF_beta_GS (PF08515)

## Associated metabolites
Magnesium; Manganese; Adenosine triphosphate; ADP; TGF-beta

## Gene Ontology
Component: membrane; cell part
Function: transmembrane receptor protein serine/threonine kinase activity; transforming growth factor beta receptor activity; receptor signaling protein serine/threonine kinase activity; kinase activity; atp binding; protein serine/threonine kinase activity; adenyl ribonucleotide binding; adenyl nucleotide binding; purine nucleoside binding; nucleoside binding; transferase activity, transferring phosphorus-containing groups; transferase activity; catalytic activity; protein kinase activity; binding
Process: cellular metabolic process; phosphorus metabolic process; phosphate metabolic process; phosphorylation; metabolic process; protein amino acid phosphorylation

## References
PMID 15489334, PMID 19369195, PMID 18987736, PMID 17344846, PMID 15731757, PMID 8242743, PMID 9417915, PMID 7774578, PMID 16754747, PMID 17099224, PMID 18758450, PMID 8521960, PMID 10025408, PMID 11583628, PMID 15177479, PMID 15317461, PMID 9661882, PMID 12947057, PMID 15385056, PMID 15505640, PMID 16596670, PMID 16791849, PMID 16928994